Pathway figure: T Helper 22 Cells in Dermatological Disorders
Paper: The Role of T Helper 22 Cells in Dermatological Disorders. Yu Pan, et al. Front Immunol. 2022;13:911546. PMC9331286, F1
Candidate Homo sapiens genes, from OCR of the figure and alias matching: STAT1, JAK1, IL1B, TYK2, AHR, STAT3, CCR4, CCR6, CCR10, MTOR

Caption: The characterization, differentiation of Th22 and the signaling pathway of Th22/IL-22. Native T cells induced by IL-6, IL-23, IL-1β and TNF-α, mediated by LC, DC or activated B cells could differentiate into Th22, while TGFβ could inhibit Th22 polarization. AHR, the master transcription factor of Th22, could be upregulated by ultraviolet B, microbiota, PGE2 and Notch signaling. Th22 secreted its effector cytokine IL-22, as well as IL-13, IL-26, TNF- α and granzyme B. Th22 might converted to Th1, Th2, Th17 under certain conditions. IL-22 could bind to receptor complex of IL-22R and IL-10R, activating TYK2 and JAK1, thus mediating multiple pathways. In contrast, the decoy receptor IL-22BP blocks the roles of IL-22. Th22, T helper 22 cell; LC, Langerhans cell; DC, dendritic cell; AHR, aryl hydrocarbon receptor; IL-22R, IL-22 receptor; IL-10R, IL-10 receptor; IL-22BP, IL-22 binding protein; PGE2, Prostaglandin E2. Created with Biorender.com.
